3-carboxyethylcatechol 2,3-dioxygenase
Rhea reaction RHEA:25054

Enzyme classification: EC 1.13.11.16, 3-carboxyethylcatechol 2,3-dioxygenase
Equation: (2E)-3-(2,3-dihydroxyphenyl)prop-2-enoate + O2 = (2Z,4E,7E)-2-hydroxy-6-oxonona-2,4,7-trienedioate + H(+)
Left side:
- (2E)-3-(2,3-dihydroxyphenyl)prop-2-enoate [2,3-dihydroxy-trans-cinnamate]: CHEBI:58642; formula C9H7O4, charge -1; SMILES O=C([O-])/C=C/c1cccc(O)c1O
- O2 [dioxygen]: CHEBI:15379; formula O2, charge 0; SMILES O=O
Right side:
- (2Z,4E,7E)-2-hydroxy-6-oxonona-2,4,7-trienedioate [(2Z,4E,7E)-2-hydroxy-6-oxonona-2,4,7-trienedioate(2−)]: CHEBI:66888; formula C9H6O6, charge -2; SMILES O=C([O-])/C=C/C(=O)/C=C/C=C(\O)C(=O)[O-]
- H(+) [hydron]: CHEBI:15378; formula H, charge 1; SMILES [H+]
Reaction SMILES (left to right): O=C([O-])/C=C/C1=C(O)C(O)=CC=C1.O=O>>O=C([O-])/C=C/C(=O)/C=C/C=C(\O)C(=O)[O-].[H+]
Status: approved, chemically balanced.
Cross-references: EcoCyc RXN-12073; MetaCyc RXN-12073; KEGG R06788

Enzymes curated in Swiss-Prot (42 proteins, 40 organisms):
- Rhodococcus sp: mhpB, 2,3-dihydroxyphenylpropionate/2,3-dihydroxicinnamic acid 1,2-dioxygenase (Q9KH19; experimental; PMID:10068799)
- Azoarcus olearius: mhpB, 2,3-dihydroxyphenylpropionate/2,3-dihydroxicinnamic acid 1,2-dioxygenase (A1K6Y7; by sequence model)
- Azotobacter vinelandii (strain DJ / ATCC BAA-1303): mhpB, 2,3-dihydroxyphenylpropionate/2,3-dihydroxicinnamic acid 1,2-dioxygenase (C1DRI2; by sequence model)
- Burkholderia vietnamiensis (strain G4 / LMG 22486) (Burkholderia cepacia (strain R1808)): mhpB, 2,3-dihydroxyphenylpropionate/2,3-dihydroxicinnamic acid 1,2-dioxygenase (A4JPY0; by sequence model)
- Comamonas testosteroni (Pseudomonas testosteroni): mhpB, 2,3-dihydroxyphenylpropionate/2,3-dihydroxicinnamic acid 1,2-dioxygenase (Q9S157)
- Cupriavidus necator (Alcaligenes eutrophus) (Ralstonia eutropha): mhpB, 2,3-dihydroxyphenylpropionate/2,3-dihydroxicinnamic acid 1,2-dioxygenase (P17295)
- Cupriavidus pinatubonensis (strain JMP 134 / LMG 1197) (Cupriavidus necator (strain JMP 134)): mhpB, 2,3-dihydroxyphenylpropionate/2,3-dihydroxicinnamic acid 1,2-dioxygenase (Q476N0; by sequence model)
- Dechloromonas aromatica (strain RCB): mhpB2, 2,3-dihydroxyphenylpropionate/2,3-dihydroxicinnamic acid 1,2-dioxygenase 2 (Q47GC9; by sequence model); mhpB1, 2,3-dihydroxyphenylpropionate/2,3-dihydroxicinnamic acid 1,2-dioxygenase 1 (Q47HM4; by sequence model)
- Escherichia coli (strain 55989 / EAEC): mhpB, 2,3-dihydroxyphenylpropionate/2,3-dihydroxicinnamic acid 1,2-dioxygenase (B7L504; by sequence model)
- Escherichia coli (strain K12 / DH10B): mhpB, 2,3-dihydroxyphenylpropionate/2,3-dihydroxicinnamic acid 1,2-dioxygenase (B1XBJ5; by sequence model)
- Escherichia coli (strain K12): mhpB, 2,3-dihydroxyphenylpropionate/2,3-dihydroxicinnamic acid 1,2-dioxygenase (P0ABR9)
- Escherichia coli (strain SE11): mhpB, 2,3-dihydroxyphenylpropionate/2,3-dihydroxicinnamic acid 1,2-dioxygenase (B6HZX4; by sequence model)
- Escherichia coli (strain SMS-3-5 / SECEC): mhpB, 2,3-dihydroxyphenylpropionate/2,3-dihydroxicinnamic acid 1,2-dioxygenase (B1LIN3; by sequence model)
- Escherichia coli O139:H28 (strain E24377A / ETEC): mhpB, 2,3-dihydroxyphenylpropionate/2,3-dihydroxicinnamic acid 1,2-dioxygenase (A7ZI95; by sequence model)
- Escherichia coli O157:H7: mhpB, 2,3-dihydroxyphenylpropionate/2,3-dihydroxicinnamic acid 1,2-dioxygenase (P0ABS0; by sequence model)
- Escherichia coli O157:H7 (strain EC4115 / EHEC): mhpB, 2,3-dihydroxyphenylpropionate/2,3-dihydroxicinnamic acid 1,2-dioxygenase (B5Z2Q3; by sequence model)
- Escherichia coli O17:K52:H18 (strain UMN026 / ExPEC): mhpB, 2,3-dihydroxyphenylpropionate/2,3-dihydroxicinnamic acid 1,2-dioxygenase (B7N8Q5; by sequence model)
- Escherichia coli O7:K1 (strain IAI39 / ExPEC): mhpB, 2,3-dihydroxyphenylpropionate/2,3-dihydroxicinnamic acid 1,2-dioxygenase (B7NK07; by sequence model)
- Escherichia coli O8 (strain IAI1): mhpB, 2,3-dihydroxyphenylpropionate/2,3-dihydroxicinnamic acid 1,2-dioxygenase (B7M2Z6; by sequence model)
- Escherichia coli O81 (strain ED1a): mhpB, 2,3-dihydroxyphenylpropionate/2,3-dihydroxicinnamic acid 1,2-dioxygenase (B7MPB5; by sequence model)
- Escherichia coli O9:H4 (strain HS): mhpB, 2,3-dihydroxyphenylpropionate/2,3-dihydroxicinnamic acid 1,2-dioxygenase (A7ZWZ5; by sequence model)
- Klebsiella pneumoniae subsp. pneumoniae (strain ATCC 700721 / MGH 78578): mhpB, 2,3-dihydroxyphenylpropionate/2,3-dihydroxicinnamic acid 1,2-dioxygenase (A6TAC8; by sequence model)
- Klebsiella variicola (strain 342) (Klebsiella pneumoniae): mhpB, 2,3-dihydroxyphenylpropionate/2,3-dihydroxicinnamic acid 1,2-dioxygenase (B5XQJ0; by sequence model)
- Mycobacterium sp. (strain JLS): mhpB, 2,3-dihydroxyphenylpropionate/2,3-dihydroxicinnamic acid 1,2-dioxygenase (A3Q338; by sequence model)
- Mycobacterium sp. (strain KMS): mhpB, 2,3-dihydroxyphenylpropionate/2,3-dihydroxicinnamic acid 1,2-dioxygenase (A1UJP3; by sequence model)
- Mycobacterium sp. (strain MCS): mhpB, 2,3-dihydroxyphenylpropionate/2,3-dihydroxicinnamic acid 1,2-dioxygenase (Q1B5E3; by sequence model)
- Mycobacterium ulcerans (strain Agy99): mhpB, 2,3-dihydroxyphenylpropionate/2,3-dihydroxicinnamic acid 1,2-dioxygenase (A0PL52; by sequence model)
- Mycolicibacterium gilvum (strain PYR-GCK) (Mycobacterium gilvum (strain PYR-GCK)): mhpB, 2,3-dihydroxyphenylpropionate/2,3-dihydroxicinnamic acid 1,2-dioxygenase (A4T8B7; by sequence model)
- Mycolicibacterium paratuberculosis (strain ATCC BAA-968 / K-10) (Mycobacterium paratuberculosis): mhpB, 2,3-dihydroxyphenylpropionate/2,3-dihydroxicinnamic acid 1,2-dioxygenase (Q742Z0; by sequence model)
- Mycolicibacterium smegmatis (strain ATCC 700084 / mc(2)155) (Mycobacterium smegmatis): mhpB, 2,3-dihydroxyphenylpropionate/2,3-dihydroxicinnamic acid 1,2-dioxygenase (A0R1T3; by sequence model)
- Mycolicibacterium vanbaalenii (strain DSM 7251 / JCM 13017 / BCRC 16820 / KCTC 9966 / NRRL B-24157 / PYR-1) (Mycobacterium vanbaalenii): mhpB, 2,3-dihydroxyphenylpropionate/2,3-dihydroxicinnamic acid 1,2-dioxygenase (A1TCX1; by sequence model)
- Paraburkholderia phymatum (strain DSM 17167 / CIP 108236 / LMG 21445 / STM815) (Burkholderia phymatum): mhpB, 2,3-dihydroxyphenylpropionate/2,3-dihydroxicinnamic acid 1,2-dioxygenase (B2JQV7; by sequence model)
- Paraburkholderia xenovorans (strain LB400): mhpB, 2,3-dihydroxyphenylpropionate/2,3-dihydroxicinnamic acid 1,2-dioxygenase (Q13QH9; by sequence model)
- Photorhabdus laumondii subsp. laumondii (strain DSM 15139 / CIP 105565 / TT01) (Photorhabdus luminescens subsp. laumondii): mhpB, 2,3-dihydroxyphenylpropionate/2,3-dihydroxicinnamic acid 1,2-dioxygenase (Q7N4V6; by sequence model)
- Pseudomonas putida (Arthrobacter siderocapsulatus): mhpB1, 2,3-dihydroxyphenylpropionate/2,3-dihydroxicinnamic acid 1,2-dioxygenase 1 (Q400K4; by sequence model); mhpB2, 2,3-dihydroxyphenylpropionate/2,3-dihydroxicinnamic acid 1,2-dioxygenase 2 (Q9F9U5)
- Rhodococcus globerulus: mhpB, 2,3-dihydroxyphenylpropionate/2,3-dihydroxicinnamic acid 1,2-dioxygenase (O05146; by sequence model)
- Rhodococcus jostii (strain RHA1): mhpB, 2,3-dihydroxyphenylpropionate/2,3-dihydroxicinnamic acid 1,2-dioxygenase (Q0SJD2; by sequence model)
- Rhodococcus rhodochrous: mhpB, 2,3-dihydroxyphenylpropionate/2,3-dihydroxicinnamic acid 1,2-dioxygenase (Q762H5; by sequence model)
- Shigella sonnei (strain Ss046): mhpB, 2,3-dihydroxyphenylpropionate/2,3-dihydroxicinnamic acid 1,2-dioxygenase (Q3Z586; by sequence model)
- Xanthobacter versatilis: mhpB, 2,3-dihydroxyphenylpropionate/2,3-dihydroxicinnamic acid 1,2-dioxygenase (A7IDU0; by sequence model)

Literature: PMID:9603882
